Drug group: Benfluorex
KEGG drug group DG00121

Class:
  Antidiabetic agent
  DG02044  Hypoglycemics
  Other
  DG01706  Antiobesity
  DG01705  Anoretic
  DG01704  Phenethylamine anorexic

Members:
  D07192  Benfluorex (INN/BAN)
  D07508  Benfluorex hydrochloride

Comment:
  ATC code: A10BX06
